Coronaviridae replicase polyprotein 1ab
KEGG ortholog K24149
Symbol: pp1ab

[Pathways]
Viral genome structure (map03230)

[Functional classification]
KEGG Orthology (KO) > Brite Hierarchies > Viral protein families > Viral proteins
Viral proteins > +ssRNA viruses > Coronavirus

[References]
Wu F et al. A new coronavirus associated with human respiratory disease in China. Nature 579:265-269 (2020) doi:10.1038/s41586-020-2008-3
Zhang L et al. Crystal structure of SARS-CoV-2 main protease provides a basis for design of improved alpha-ketoamide inhibitors. Science eabb3405 (2020) doi:10.1126/science.abb3405
Chen Y et al. Emerging coronaviruses: Genome structure, replication, and pathogenesis. J Med Virol 92:418-423 (2020) doi:10.1002/jmv.25681
